# PGD2 (made or released through Akr1c14+Akr1c20+Akr1cl+Chrng)
Organism: Mus musculus

Receptors in cell-cell communication lists:
1. Ptgdr2 (Prostaglandin D2 receptor 2): listed by CellChatDB v2; Prostaglandin signalling; non-protein signaling
2. Ptgfr (Prostaglandin F2-alpha receptor): listed by CellChatDB v2; Prostaglandin signalling; non-protein signaling; PMID 34949672, 21508345